SCF E3 ubiquitin ligase complex, FBXO38 variant
Organism: Homo sapiens
Complex Portal accession: CPX-7977
Also called: SCF-FBXO38 complex; CRL1-FBXO38 complex; SCF-FBX38 complex
Assembly: Heterotetramer

E3 ubiquitin ligase which catalyzes the transfer of ubiquitin from an E2 enzyme to a substrate bound to a substrate receptor by promoting the formation of an isopeptide bond between the Ub carboxy-terminus and specific lysine side chains on the substrate. SCF-FBXO38 target proteins include the zinc finger proteins ZXDA/B (P98168/P98169) which are responsible for CENP-B protein stabilization at centromeres.

Properties: The cullin protein (CUL1) acts as an assembly factor that provides a scaffold for assembly of a RING box-domain protein (RBX1), the adaptor protein (SKP1) and a substrate receptor. CUL1 consists of an N-terminal helical region that adopts a long stalk-like structure and binds the SKP1-F box protein, and a C-terminal globular domain that binds RBX1. CUL1 binds the SKP1-F box protein complex through the N-terminal portion of its first cullin repeat interacting with both SKP1 and the F-box motif

Gene Ontology: ubiquitin binding (GO:0043130); ubiquitin protein ligase activity (GO:0061630); SCF ubiquitin ligase complex (GO:0019005); SCF-dependent proteasomal ubiquitin-dependent protein catabolic process (GO:0031146)

Components:
1. RBX1 (E3 ubiquitin-protein ligase RBX1, UniProt P62877), 1 copy
2. SKP1 (S-phase kinase-associated protein 1, UniProt P63208), 1 copy
3. CUL1 (Cullin-1, UniProt Q13616), 1 copy
4. FBXO38 (F-box only protein 38, UniProt Q6PIJ6), 1 copy

EC: 2.3.2.32
PDB structures: 1LDJ
Evidence: biological system reconstruction evidence based on inference from background scientific knowledge used in manual assertion (ECO:0005547)
References: PMID 35813202, PMID 34445249, PMID 15520277